2-keto-5-phospho-3-cis-pentenoate (cpd34107) in ModelSEED biochemistry

formula C5H5O6P, charge -2, mass 192.065; SMILES O=C([O-])C(=O)/C=C\CP(=O)([O-])O; InChIKey VWRVDHFDQXZMSP-UPHRSURJSA-L

MetaCyc CPD-16793

Formed in:
- 2-keto-4-hydroxy-5-phosphopentanoate <=> H2O + 2-keto-5-phospho-3-cis-pentenoate (rxn44027)
Consumed in:
- L-Amino-Acids + 2-keto-5-phospho-3-cis-pentenoate <=> 2-Oxo-carboxylates + 2-amino-5-phosphono-3-pentenoate (rxn43792)